alpha-L-Fuc-(1->2)-beta-D-Gal-(1->4)-D-Glc + GDP-beta-L-fucose = alpha-L-Fuc-(1->2)-beta-D-Gal-(1->4)-[alpha-L-Fuc-(1->3)]-D-Glc + GDP + H(+)
Rhea reaction RHEA:64016

Left side:
- alpha-L-Fuc-(1->2)-beta-D-Gal-(1->4)-D-Glc [2'-fucosyllactose]: CHEBI:147155; formula C18H32O15, charge 0; SMILES C[C@@H]1O[C@@H](O[C@H]2[C@H](O[C@H]3[C@H](O)[C@@H](O)C(O)O[C@@H]3CO)O[C@H](CO)[C@H](O)[C@@H]2O)[C@@H](O)[C@H](O)[C@@H]1O
- GDP-beta-L-fucose [GDP-β-L-fucose(2−)]: CHEBI:57273; formula C16H23N5O15P2, charge -2; SMILES C[C@@H]1O[C@H](OP(=O)([O-])OP(=O)([O-])OC[C@H]2O[C@@H](n3cnc4c(=O)[nH]c(N)nc43)[C@H](O)[C@@H]2O)[C@@H](O)[C@H](O)[C@@H]1O
Right side:
- alpha-L-Fuc-(1->2)-beta-D-Gal-(1->4)-[alpha-L-Fuc-(1->3)]-D-Glc [α-L-Fucp-(1→2)-β-D-Galp-(1→4)-[α-L-Fucp-(1→3)]-D-Glcp]: CHEBI:149659; formula C24H42O19, charge 0; SMILES C[C@@H]1O[C@@H](O[C@H]2[C@H](O[C@H]3[C@H](O[C@@H]4O[C@@H](C)[C@@H](O)[C@@H](O)[C@@H]4O)[C@@H](O)C(O)O[C@@H]3CO)O[C@H](CO)[C@H](O)[C@@H]2O)[C@@H](O)[C@H](O)[C@@H]1O
- GDP [GDP(3−)]: CHEBI:58189; formula C10H12N5O11P2, charge -3; SMILES Nc1nc2c(ncn2[C@@H]2O[C@H](COP(=O)([O-])OP(=O)([O-])[O-])[C@@H](O)[C@H]2O)c(=O)[nH]1
- H(+) [hydron]: CHEBI:15378; formula H, charge 1; SMILES [H+]
Reaction SMILES (left to right): C[C@@H]1O[C@@H](O[C@H]2[C@H](O[C@H]3[C@H](O)[C@@H](O)C(O)O[C@@H]3CO)O[C@H](CO)[C@H](O)[C@@H]2O)[C@@H](O)[C@H](O)[C@@H]1O.C[C@@H]1O[C@H](OP(=O)([O-])OP(=O)([O-])OC[C@H]2O[C@@H](N3/C=N\C4=C3N=C(N)NC4=O)[C@H](O)[C@@H]2O)[C@@H](O)[C@H](O)[C@@H]1O>>C[C@@H]1O[C@@H](O[C@H]2[C@H](O[C@H]3[C@H](O[C@@H]4O[C@@H](C)[C@@H](O)[C@@H](O)[C@@H]4O)[C@@H](O)C(O)O[C@@H]3CO)O[C@H](CO)[C@H](O)[C@@H]2O)[C@@H](O)[C@H](O)[C@@H]1O.NC1=NC2=C(N=CN2[C@@H]2O[C@H](COP(=O)([O-])OP(=O)([O-])[O-])[C@@H](O)[C@H]2O)C(=O)N1.[H+]
Status: approved, chemically balanced.

Enzymes curated in Swiss-Prot (4 proteins, 4 organisms):
- Homo sapiens (Human): FUT6, 4-galactosyl-N-acetylglucosaminide 3-alpha-L-fucosyltransferase FUT6 (P51993; physiological direction left-to-right; experimental; PMID:1520296)
- Gorilla gorilla gorilla (Western lowland gorilla): FUT6, 4-galactosyl-N-acetylglucosaminide 3-alpha-L-fucosyltransferase FUT6 (Q8HYJ6; physiological direction left-to-right; by similarity)
- Pan troglodytes (Chimpanzee): FUT6, 4-galactosyl-N-acetylglucosaminide 3-alpha-L-fucosyltransferase FUT6 (P56434; physiological direction left-to-right; by similarity)
- Pongo pygmaeus (Bornean orangutan): FUT6, 4-galactosyl-N-acetylglucosaminide 3-alpha-L-fucosyltransferase FUT6 (Q9GKU6; physiological direction left-to-right; by similarity)

Literature: PMID:1520296, PMID:7721776
